Tunicamycin
Sus scrofa, Comparative Toxicogenomics Database, MeSH D014415

Tunicamycin results in increased expression of protein:
- HSP90B1, HSPA5 (PMID 15049342)

Interactions in context:
- HSPA5 results in decreased susceptibility to Tunicamycin (PMID 17464326, 18086661)
